Organism: Vibrionales
Source: RegPrecise 3
Regulator type: Transcription factor
Regulation mode: repressor
Genomes: Vibrio vulnificus CMCP6 (6 genes); Vibrio parahaemolyticus RIMD 2210633 (5 genes); Vibrio cholerae O1 biovar eltor str. N16961 (5 genes); Photobacterium profundum SS9 (5 genes); Vibrio fischeri ES114 (5 genes); Vibrio angustum S14 (5 genes); Vibrio salmonicida LFI1238 (5 genes); Vibrio shilonii AK1 (5 genes); Vibrio splendidus LGP32 (5 genes); Vibrio harveyi ATCC BAA-1116 (5 genes)
Most common sites: ATGTAAACT-(16)-TGTTGACAG, CTGTCAACA-(16)-AGTTTACAT, TTGTAAACT-(15)-GGTTGACAG, CTGTCAACC-(15)-AGTTTACAA, ATGTAAACC-(15)-TGTTGACAG, CTGTCAACA-(15)-GGTTTACAT

Regulated gene orthologs, most conserved first:
- bioB (Biotin synthase (EC 2.8.1.6)): 10 of 10 genomes (VV1_2943, VP1113, VC1112, PBPRA2329, VF_A1189, VAS14_01401, VSAL_II0860, VSAK1_00085, VS_2040, VIBHAR_01807)
- bioF (8-amino-7-oxononanoate synthase (EC 2.3.1.47)): 10 of 10 genomes (VV1_2942, VP1114, VC1113, PBPRA2328, VF_A0747, VAS14_01406, VSAL_II0859, VSAK1_00090, VS_2039, VIBHAR_01808)
- bioC (Biotin synthesis protein bioC): 10 of 10 genomes (VV1_2941, VP1115, VC1114, PBPRA2327, VF_A0746, VAS14_01411, VSAL_II0858, VSAK1_00095, VS_2038, VIBHAR_01809)
- bioD (Dethiobiotin synthetase (EC 6.3.3.3)): 10 of 10 genomes (VV1_2940, VP1116, VC1115, PBPRA2326, VF_A0745, VAS14_01416, VSAL_II0857, VSAK1_00100, VS_2037, VIBHAR_01810)
- bioA (Adenosylmethionine-8-amino-7-oxononanoate aminotransferase (EC 2.6.1.62)): 10 of 10 genomes (VV1_2944, VP1112, VC1111, PBPRA2330, VF_A0748, VAS14_01396, VSAL_II0861, VSAK1_00080, VS_2041, VIBHAR_01806)

Regulog: BirA - Vibrionales
Biological process: Biotin biosynthesis
Effector: Biotin
Regulator family: BirA
